GYG1: pathway-derived functional interactions
Reactome functional interaction network. Organism: Homo sapiens.

- GYG1 acts on and is acted on by [catalysis, same complex, shared input] EPM2A, GYS1, PPP1R3C.
- GYG1 is acted on by [catalysis] AGL, GAA, GBE1, NHLRC1, PYGM.
- GYG1 is acted on by [expression control] JUN, POU2F1, TFAP2A.
- GYG1 is functionally linked, without direction, to [shared input] RPS27A, UBA52, UBB, UBC.